Elymoclavine + 2 NADPH + 2 H+ + 2 Oxygen <=> Paspalic acid + 2 NADP+ + 3 H2O
KEGG reaction R12828

[Equation]
Elymoclavine + 2 NADPH + 2 H+ + 2 Oxygen <=> Paspalic acid + 2 NADP+ + 3 H2O

[Compounds]
H2O (C00001, H2O)
NADPH (C00005, C21H30N7O17P3)
NADP+ (C00006, C21H29N7O17P3)
Oxygen (C00007, O2)
H+ (C00080, H)
Elymoclavine (C06068, C16H18N2O)
Paspalic acid (C22432, C16H16N2O2)

[Pathways]
Indole alkaloid biosynthesis (map00901)
Biosynthesis of secondary metabolites (map01110)

[Enzymes]
(EC 1.14.13.-)

[Orthologs]
cytochrome P450 monooxygenase CloA (CLOA, K25463)

[Comment]
P450 monooxygenase
